# hsa-miR-548v

Organism: Homo sapiens
Source: DIANA-TarBase

Experimentally supported targets (1):
- SLC16A9 (solute carrier family 16 member 9)
